Relations of Homo sapiens SLC38A2-AS1 in Comparative Toxicogenomics Database, through Pathway Commons

SLC38A2-AS1 is affected by gold molecular entity [PMID 34973136].